Reaction: H(+) [side 1] + 1-octadecanoyl-2-(9Z-octadecenoyl)-sn-glycero-3-phosphoethanolamine [side 2] + ADP [side 1] + phosphate [side 1] = 1-octadecanoyl-2-(9Z-octadecenoyl)-sn-glycero-3-phosphoethanolamine [side 1] + ATP [side 1] + H2O [side 1]
Mass and charge balanced. Transport between compartments.

The same reaction in each source database:
- ModelSEED: H2O [inside] + ATP [inside] + 1-18:0-2-18:1-phosphatidylethanolamine [inside] = ADP [inside] + Phosphate [inside] + H+ [inside] + 1-18:0-2-18:1-phosphatidylethanolamine [outside]

Names: Mg2+-ATPase; 3.6.3.1-RXN.ce.metaexp.CPD-8289_CPD-8289; ATP phosphohydrolase (phospholipid-flipping); aminophospholipid-transporting ATPase; flippase; phospholipid-translocating ATPase
EC numbers: 3.6.3.1 (Transferred entry: 7.6.2.1)
Source identifiers: ModelSEED rxn18248
MetaNetX MNXR174575
